Organism: Bacillus spizizenii (strain ATCC 23059 / NRRL B-14472 / W23) (Bacillus subtilis subsp. spizizenii)

Member: Thymidylate synthase 1, gene thyA1 (BSUW23_09080), UniProt E0TVT6, EC 2.1.1.45
  dUMP + (6R)-5,10-methylene-5,6,7,8-tetrahydrofolate = 7,8-dihydrofolate + dTMP [RHEA:12104]
  Location: Cytoplasm
  Function: Catalyzes the reductive methylation of 2'-deoxyuridine-5'-monophosphate (dUMP) to 2'-deoxythymidine-5'-monophosphate (dTMP) while utilizing 5,10-methylenetetrahydrofolate (mTHF) as the methyl donor and reductant in the reaction, yielding dihydrofolate (DHF) as a by-product. This enzymatic reaction provides an intracellular de novo source of dTMP, an essential precursor for DNA biosynthesis.
  Evidence for the pathway: by sequence model
Member: Thymidylate synthase 2, gene thyA2 (BSUW23_10675), UniProt E0U0H8, EC 2.1.1.45
  dUMP + (6R)-5,10-methylene-5,6,7,8-tetrahydrofolate = 7,8-dihydrofolate + dTMP [RHEA:12104]
  Location: Cytoplasm
  Evidence for the pathway: by sequence model

Pathway: dTTP biosynthesis (pyrimidine metabolism) in Bacillus spizizenii (strain ATCC 23059 / NRRL B-14472 / W23) (Bacillus subtilis subsp. spizizenii).
